Pathway figure: Multi-protein complexes contribute to the Stimuli-Sensing Channels intracellular signaling pathway
Paper: Chikungunya virus time course infection of human macrophages reveals intracellular signaling pathways relevant to repurposed therapeutics. Madison Gray, et al. PeerJ. 2022;10:e13090. PMC8944338, F4
Text mining of the figure suggests these Homo sapiens genes: ATP13A4, CLCN3, STOML3, CLCN7, C2, SLC17A3, TRPM5, TRPM4, TRPA1, TRPV1, TTYH2, TTYH3, TTYH1
Text mining of the figure suggests these Mus musculus genes: 106821731, Atp13a4, Tpcn1, Tpcn2, Clcn3, Sic, Stoml3, Clcn7, C2, Slc17a3, Trpm5, Trpm4, Trpa1, Clcn1, Trpv1, Ttyh2, Ttyh3, Ttyh1

Caption: Differentially expressed genes with a p-value < 0.05 were mapped to their associated protein product within the public Reactome pathway. Proteins in the pathway were color-coded according to how many DEGs contribute protein component(s) to each. Intracellular organelles or locations are labeled.
